# Distal myopathy, Tateyama type
KEGG disease H02182
Category: Nervous system disease; Musculoskeletal disease

Distal myopathy, Tateyama type is a peculiar form of distal myopathy associated with reduced caveolin-3 in muscle fibers in which the muscle atrophy is restricted to the small muscles of the hands and feet. Gene analysis has been disclosed heterozygous mutations in the caveolin-3 gene.

Genes:
  CAV3 (caveolin 3)

Pathways:
  Endocytosis (hsa04144)
  Focal adhesion (hsa04510)

Parent group:
  Distal myopathy

Classification:
  Human diseases in ICD-11 classification > 08 Diseases of the nervous system > Diseases of neuromuscular junction or muscle > Primary disorders of muscles > 8C75  Distal myopathies

Cross-references:
  ICD-11: 8C75
  OMIM: 614321

References:
  Tateyama M et al. Mutation in the caveolin-3 gene causes a peculiar form of distal myopathy. Neurology 58:323-5 (2002) doi:10.1212/WNL.58.2.323
  Gonzalez-Perez P et al. Phenotypic variability in a Spanish family with a Caveolin-3 mutation. J Neurol Sci 276:95-8 (2009) doi:10.1016/j.jns.2008.09.009
